FMN biosynthesis in Thermoplasma acidophilum (strain ATCC 25905 / DSM 1728 / JCM 9062 / NBRC 15155 / AMRC-C165)

Class: Cofactor biosynthesis

Sub-pathway: FMN from riboflavin (CTP route)
Step 1 of 1: Riboflavin kinase, gene ribK (Ta1064), UniProt Q9HJA6, EC 2.7.1.161
  riboflavin + CTP = CDP + FMN + H(+) [RHEA:25021]
  Cofactors: Mg(2+)
  Function: Catalyzes the CTP-dependent phosphorylation of riboflavin (vitamin B2) to form flavin mononucleotide (FMN).
